Organism: Bacillus subtilis 168
Source: SubtiWiki

Genes in order:
1. yhaQ (BSU_09890): ABC transporter (ATP-binding protein)
2. yhaP (BSU_09900): ABC transporter (membrane protein)

Repressed by: abrB

Operon: yhaQ to yhaP operon
